Organism: Arabidopsis thaliana

Receptors in cell-cell communication lists:
1. AT1G14040: listed by PlantPhoneDB; from STRING
2. AT1G24140: listed by PlantPhoneDB; from STRING
3. AT1G59970: listed by PlantPhoneDB; from STRING
4. AT2G45040: listed by PlantPhoneDB; from STRING
5. AT4G16640: listed by PlantPhoneDB; from STRING
6. CDC48: listed by PlantPhoneDB; from STRING
7. HEXO3 (Beta-hexosaminidase 3): listed by PlantPhoneDB; from STRING
8. MMP: listed by PlantPhoneDB; from STRING
9. PHT1;1: listed by PlantPhoneDB; from STRING
10. RGS1 (Regulator of G protein signaling 1): listed by PlantPhoneDB; from BIOGRID

Ligand: GGH3
Protein name: Probable gamma-glutamyl hydrolase 3